Fidelity at the molecular level: lessons from protein synthesis
Fidelity at the molecular level: lessons from protein synthesis. Hani S. Zaher, et al. Cell. ;136(4):746-762. PMC3691815, F2

The view follows a tRNA through the selection process with defined steps indicated. The scheme is largely based on accumulated pre-steady state kinetic data (reviewed in ) from experiments performed in the absence of E-site tRNA. Predicted correlated FRET values are indicated at the top of each intermediate (). Green arrows indicate rates that are accelerated for cognate tRNA, whereas red arrows depict rates that are higher for near-cognate tRNA. We note that the occupancy and the role of the E-site tRNA following the codon-recognition intermediate is controversial and as such, the E-site tRNA is shown in a lighter color subsequent to this stage.
